(2E,6E)-farnesyl-diphosphate diphosphate-lyase [(E)-alpha-bisabolene-forming]
KEGG reaction R08370

## Equation
trans,trans-Farnesyl diphosphate <=> (E)-alpha-Bisabolene + Diphosphate

## Compounds
Diphosphate (C00013, H4P2O7)
trans,trans-Farnesyl diphosphate (C00448, C15H28O7P2)
(E)-alpha-Bisabolene (C19749, C15H24)

## Substrate-product pairs
trans,trans-Farnesyl diphosphate / (E)-alpha-Bisabolene (RC02784)

## Pathways
Sesquiterpenoid and triterpenoid biosynthesis (map00909)
Metabolic pathways (map01100)
Biosynthesis of secondary metabolites (map01110)

## Enzymes
alpha-bisabolene synthase (EC 4.2.3.38)

## Orthologs
alpha-bisabolene synthase (K14177)

## Cross-references
RHEA: 25439
